psoralidin
Rattus norvegicus, Comparative Toxicogenomics Database, MeSH C102768

Psoralidin results in decreased activity of protein:
- Cyp2e1 (PMID 31870919)

Psoralidin results in increased expression of mRNA:
- CYP3A4 (PMID 31870919)

Interactions in context:
- psoralidin inhibits the reaction [[CYP2E1 protein results in increased metabolism of 4-nitrophenol] which results in increased chemical synthesis of 4-nitrocatechol] (PMID 31870919)
